Pathway figure: Abridged outline of the completed 3-hydroxypropionate pathway of CO2 assimilation in C
Paper: The hydroxypropionate pathway of CO2 fixation: Fait accompli. F. Robert Tabita. Proc Natl Acad Sci U S A. 2009 Dec 15;106(50):21015-21016. PMC2795556, F1

Caption: Abridged outline of the completed 3-hydroxypropionate pathway of CO2 assimilation in C. aurantiacus showing two distinct stages. In the first part of this scheme, CO2 fixation leads to the formation of glyoxylate and acetyl-CoA. The second part of the pathway involves the assimilation of glyoxylate, with propionyl-CoA, to eventually form a dicarboxylic CoA ester, which is then cleaved to generate pyruvate and acetyl CoA. The acetyl-CoA formed in the second stage allows closure of the cycle with the first stage, while the pyruvate produced is used as a precursor metabolite for all subsequent metabolism.
